Positive regulation of the Rab11-Rab8-Rabin8 cascade-mediated preciliary trafficking by FIP3 (Human)
Organism: Homo sapiens
Type: Gene Ontology causal activity model
PubMed=31204173; DOI=10.1016/j.devcel.2019.05.022 PubMed=25673879; DOI=10.1242/jcs.162925 PubMed=26258637; DOI=10.1038/nsmb.3065

Activities in causal order:
1. G protein activity, enabled by RAB11A [PMID 15837192]
   occurs in: trans-Golgi network membrane [PMID 25673879]
   part of: Golgi to plasma membrane protein transport [PMID 25673879]
   directly positively regulates (+) step 2 (RAB11FIP3 protein-macromolecule adaptor activity) [PMID 15837192]
2. protein-macromolecule adaptor activity, enabled by RAB11FIP3 [PMID 25673879, PMID 26258637]
   input: ARF4 [PMID 25673879]; ASAP1 [PMID 25673879]; RAB8A [PMID 26258637]; RAB3IP [PMID 25673879]; RAB11A [PMID 25673879]
   occurs in: Golgi membrane (part of trans-Golgi network membrane) [PMID 25673879]
   part of: Golgi to plasma membrane protein transport (part of positive regulation of cilium assembly; part of protein localization to cilium) [PMID 25673879]

Gene products: ARF4, ASAP1, RAB11A, RAB11FIP3, RAB3IP, RAB8A